An enzyme

Reaction:
* ATP + H2O + sn-glycerol 3-phosphate-[glycerol 3-phosphate-binding protein][side 1] = ADP + phosphate + sn-glycerol 3-phosphate[side 2] + [glycerol 3-phosphate-binding protein][side 1]

Substrates:
* ATP; H2O; sn-glycerol 3-phosphate-[glycerol 3-phosphate-binding protein][side 1]

Products:
* ADP; phosphate; sn-glycerol 3-phosphate[side 2]; [glycerol 3-phosphate-binding protein][side 1]

The enzyme described above: ABC-type glycerol 3-phosphate transporter
EC 7.6.2.10
Class: Translocases > Catalysing the translocation of other compounds > Linked to the hydrolysis of a nucleoside triphosphate
Systematic name: ATP phosphohydrolase (ABC-type, sn-glycerol 3-phosphate-importing)
Also called: glycerol-3-phosphate ABC transporter; glycerol-3-phosphate-transporting ATPase

Comment:
* An ATP-binding cassette (ABC) type transporter, characterized by the presence of two similar ATP-binding domains/proteins and two integral membrane domains/proteins. Does not undergo phosphorylation during the transport process. A bacterial enzyme that interacts with an extracytoplasmic substrate binding protein and mediates the high affinity uptake of glycerol 3-phosphate and various glycerophosphodiesters.

Orthologs:
* sn-glycerol 3-phosphate transport system ATP-binding protein (ugpC, K05816): E. coli ugpC

History:
* EC 7.6.2.10 created 2000 as EC 3.6.3.20, transferred 2018 to EC 7.6.2.10

References:
* Saier MH Jr. Molecular phylogeny as a basis for the classification of transport proteins from bacteria, archaea and eukarya. Adv Microb Physiol 40:81-136 (1998) PMID:9889977
* Griffiths JK and Sansom CE. In: The Transporter Factsbook. San Diego: Academic Press; 1998.
* Bahl H et al. Nucleotide sequence of two Clostridium thermosulfurogenes EM1 genes homologous to Escherichia coli genes encoding integral membrane components of binding protein-dependent transport systems. FEMS Microbiol Lett 65:83-7 (1991) PMID:1874408
